Acetoin synthesis pathway in L
Phenotypic Diversity of Lactobacillus casei Group Isolates as a Selection Criterion for Use as Secondary Adjunct Starters. Alessia Levante, et al. Microorganisms. 2020 Jan;8(1):128. PMC7022476, F3

Schematic representation of the acetoin synthesis pathway in L. casei group. Ast: Aspartate aminotransferase, Cly: citrate lyase, Oad: Oxaloacetate decarboxylase, Als: Acetolactate synthetase; Ald: Acetolactate dehydrogenase; GDH: Glutamate dehydrogenase; CitH: Citrate permease.
